MNXR184851: L-ascorbate peroxidase

Reaction: L-ascorbate + H2O2 = 2 H2O
Not balanced or not checked.
EC numbers: 1.11.1.11 (L-ascorbate peroxidase)

The same reaction in each source database:
- ModelSEED rxn42898: H2O2 + L-Ascorbate + H+ = 2 H2O
